MNXR166751: pyruvate synthase

Reaction: 2 oxidized [2Fe-2S]-[ferredoxin] + 2-oxobutanoate + CoA = 2 reduced [2Fe-2S]-[ferredoxin] + propanoyl-CoA + CO2
Not balanced or not checked.
Compounds:
- oxidized [2Fe-2S]-[ferredoxin] (MNXM1089881; rheaG:10000)
- 2-oxobutanoate (MNXM159; chebi:16763), C4H5O3, charge -1, SMILES CCC(=O)C(=O)[O-]
- CoA (MNXM727276; chebi:57287), C21H32N7O16P3S, charge -4, SMILES CC(C)(COP(=O)([O-])OP(=O)([O-])OC[C@H]1O[C@@H](N2C=NC3=C2N=CN=C3N)[C@H](O)[C@@H]1OP(=O)([O-])[O-])[C@@H](O)C(=O)NCCC(=O)NCCS
- reduced [2Fe-2S]-[ferredoxin] (MNXM1089882; rheaG:10001)
- propanoyl-CoA (MNXM1364266; chebi:57392), C24H36N7O17P3S, charge -4, SMILES CCC(=O)SCCNC(=O)CCNC(=O)[C@H](O)C(C)(C)COP(=O)([O-])OP(=O)([O-])OC[C@H]1O[C@@H](N2C=NC3=C2N=CN=C3N)[C@H](O)[C@@H]1OP(=O)([O-])[O-]
- CO2 (MNXM13; chebi:16526), CO2, charge 0, SMILES O=C=O
EC numbers: 1.2.7.1 (pyruvate synthase)

The same reaction in each source database:
- Rhea 32135: 2-oxobutanoate + 2 oxidized [2Fe-2S]-[ferredoxin] + CoA = propanoyl-CoA + 2 reduced [2Fe-2S]-[ferredoxin] + CO2 + H(+)
